Neuraminidase (gene NA, UniProt P18881, HMDBP14394)

Organism: Influenza A virus (A/chicken/FPV/Weybridge(H7N7))
EC: 3.2.1.18
Specific function: Catalyzes the removal of terminal sialic acid residues from viral and cellular glycoconjugates. Cleaves off the terminal sialic acids on the glycosylated HA during virus budding to facilitate virus release. Additionally helps virus spread through the circulation by further removing sialic acids from the cell surface. These cleavages prevent self-aggregation and ensure the efficient spread of the progeny virus from cell to cell. Otherwise, infection would be limited to one round of replication. Described as a receptor-destroying enzyme because it cleaves a terminal sialic acid from the cellular receptors. May facilitate viral invasion of the upper airways by cleaving the sialic acid moieties on the mucin of the airway epithelial cells. Likely to plays a role in the budding process through its association with lipid rafts during intracellular transport. May additionally display a raft-association independent effect on budding. Plays a role in the determination of host range restriction on replication and virulence. Sialidase activity in late endosome/lysosome traffic seems to enhance virus replication.
Domains: Neur (PF00064)

Gene Ontology
Biological process: viral budding from plasma membrane; carbohydrate metabolic process
Cellular component: host cell plasma membrane; integral to membrane; virion membrane
Molecular function: exo-alpha-(2->8)-sialidase activity; exo-alpha-(2->6)-sialidase activity; exo-alpha-(2->3)-sialidase activity; metal ion binding

References
PMID 16192481, PMID 15567494, PMID 15744059, PMID 3382443